# 4-hydroxy-2,2'-bipyrrole-5-methanal:NADP+ oxidoreductase
KEGG reaction R11668

Equation:
4-Hydroxy-2,2'-bipyrrole-5-methanol + NADP+ <=> 4-Hydroxy-2,2'-bipyrrole-5-carbaldehyde + NADPH + H+

Compounds:
* NADPH (C00005, C21H30N7O17P3)
* NADP+ (C00006, C21H29N7O17P3)
* H+ (C00080, H)
* 4-Hydroxy-2,2'-bipyrrole-5-methanol (C21568, C9H10N2O2)
* 4-Hydroxy-2,2'-bipyrrole-5-carbaldehyde (C21569, C9H8N2O2)

Substrate-product pairs:
* 4-Hydroxy-2,2'-bipyrrole-5-methanol / 4-Hydroxy-2,2'-bipyrrole-5-carbaldehyde (RC00116)

Pathways:
* Prodigiosin biosynthesis (map00333)
* Metabolic pathways (map01100)
* Biosynthesis of secondary metabolites (map01110)

Modules:
* Prodigiosin biosynthesis, L-proline => prodigiosin (M00837)
* Undecylprodigiosin biosynthesis, L-proline => undecylprodigiosin (M00838)

Orthologs:
* 4-hydroxy-2,2'-bipyrrole-5-methanol dehydrogenase (pigM, redV, K21785)

Comment:
* NAD+ (see R11669)

References:
* Williamson NR et al. Biosynthesis of the red antibiotic, prodigiosin, in Serratia: identification of a novel 2-methyl-3-n-amyl-pyrrole (MAP) assembly pathway, definition of the terminal condensing enzyme, and implications for undecylprodigiosin biosynthesis in Streptomyces. Mol Microbiol 56:971-89 (2005) PMID:15853884
